Tretinoin
Sus scrofa, Comparative Toxicogenomics Database, MeSH D014212

Tretinoin results in decreased activity of protein:
- GPD1 (PMID 15583048)

Tretinoin results in increased expression of protein:
- NRL (PMID 16854989)

Interactions in context:
- Tretinoin promotes the reaction [3,4,3',4'-tetrachlorobiphenyl results in increased expression of CCL2 protein] (PMID 21130106)
